# 6-Hydroxycyanidin
KEGG compound C08646

## Properties
* Formula: C15H11O7
* Exact mass: 303.0505
* Mol weight: 303.24

## Classification
* Lipids > PK  Polyketides > PK12 Flavonoids > PK1201 Anthocyanidins

## Cross-references
* CAS: 42529-06-6
* PubChem: 10839
* ChEBI: 28090
* LIPIDMAPS: LMPK12010428
* KNApSAcK: C00006616
* J-GLOBAL: J2.766.451B
